A biochemical reaction

## Equation
Bacteriochlorophyllide c + trans,trans-Farnesyl diphosphate <=> Bacteriochlorophyll c + Diphosphate

## Compounds
  Diphosphate (C00013, H4P2O7)
  trans,trans-Farnesyl diphosphate (C00448, C15H28O7P2)
  Bacteriochlorophyllide c (C18161, C31H28MgN4O4(R1)(R2))
  Bacteriochlorophyll c (C18163, C46H52MgN4O4(R1)(R2))

## Substrate-product pairs
  Bacteriochlorophyllide c / Bacteriochlorophyll c (RC00020)

## Pathways
  Porphyrin metabolism (map00860)
  Biosynthesis of secondary metabolites (map01110)

The reaction described above: trans,trans-farnesyl-diphosphate:bacteriochlorophyllide-c farnesyltransferase
KEGG reaction R09064

## Enzymes
  (EC 2.5.1.-)

## Orthologs
  bacteriochlorophyll c synthase (bchK, K13605)

## Comment
  bacteriochlorophyll synthase
